Curated chemical-gene interactions, Comparative Toxicogenomics Database
Organism: Homo sapiens

Interactions in context:
- CYP2D6 gene mutant form results in increased abundance of the compound (PMID 11673748)
- Paroxetine inhibits the reaction [CYP2D6 gene mutant form results in increased abundance of the compound] (PMID 11673748)

Compound: 10-hydroxynortriptyline (MeSH C013567)
